salicylate degradation II

Organisms with evidence: Ralstonia sp. U2
Source: MetaCyc

Identifier: PWY-6224
Pathway class: Salicylate Degradation
Expected taxonomic range: Bacteria

Steps:
1. salicylate + oxygen + NADH + H+ => gentisate + NAD+ + H2O (EC 1.14.13.172; RXN-10446)
   enzyme: salicylate-5-hydroxylase [Ralstonia sp. U2], encoded by nagG (O52379) + nagH (O52380); cofactors: a Rieske [2Fe-2S] iron-sulfur cluster

Genes (2): nagG, nagH
